Combined Transcriptomics and Chemical-Genetics Reveal Molecular Mode of Action of Valproic acid, an Anticancer Molecule using Budding Yeast Model
Combined Transcriptomics and Chemical-Genetics Reveal Molecular Mode of Action of Valproic acid, an Anticancer Molecule using Budding Yeast Model. Upendarrao Golla, et al. Sci Rep. 2016;6:35322. PMC5062167, F8

VA alters cellular iron ion homeostasis, which is an essential element for the maintenance of iron-sulfur clusters in mitochondria. In corroboration, VA treated cells exhibited reorganization of mitochondrial structures and decreased functions of mitochondria as evidenced by enhanced VA toxicity on non-fermentable carbon source medium. Also, Iron is an essential cofactor for Grx (Glutaredoxin), which converts GSSG to reduced glutathione (GSH), which is an essential antioxidant that scavenges cellular ROS and thus achieves cellular redox homeostasis. Notably, the sensitivity of antioxidant mutants suggests that VA treatment leads to oxidative stress in accordance with earlier findings. Alteration in redox homeostasis leads to genomic instability. Our results also suggest that VA treatment leads to genomic stress that resulted in degradation of Sml1, a negative regulator of RNR complex and hence dNTP synthesis. We have also evidenced that VA interferes with ER organization and thus resulted in transcriptional regulation of lipid homeostasis and suppression of unfolded protein response. Moreover, major MAP Kinases Hog1 (p38) of Osmotic stress and Slt2 (p44/42) of CWI pathway that responds to diverse stress conditions also got activated upon VA exposure and thus leads to transcriptional induction of stress-responsive genes and CWI genes. As VA is HDAC inhibitor, the entire transcriptional regulation of genes of diverse cellular pathways by VA might be credited to its effects through alteration of histone and DNA modifications.

Text mining of the figure suggests these Homo sapiens genes: MT-RNR2, RNR2, RNR4, PTMS
Text mining of the figure suggests these Mus musculus genes: Ntp, Rnr4, Ptms
